MNXR103643: RE2269

Reaction: kinetensin + 2 H2O = L-leucine + Kinetensin 1-7 + L-phenylalanine
Mass and charge balanced.
Compounds:
- kinetensin (MNXM1105076; chebi:147364), C56H87N17O11, charge 2, SMILES CC[C@H](C)[C@H]([NH3+])C(=O)N[C@@H](C)C(=O)N[C@@H](CCCNC(N)=[NH2+])C(=O)N[C@@H](CCCNC(N)=[NH2+])C(=O)N[C@@H](CC1=CN=CN1)C(=O)N1CCC[C@H]1C(=O)N[C@@H](CC1=CC=C(O)C=C1)C(=O)N[C@@H](CC1=CC=CC=C1)C(=O)N[C@@H](CC(C)C)C(=O)[O-]
- H2O (WATER; mnx:WATER), H2O, charge 0, SMILES [H]O[H]
- L-leucine (MNXM1106761; chebi:57427), C6H13NO2, charge 0, SMILES CC(C)C[C@H]([NH3+])C(=O)[O-]
- Kinetensin 1-7 (MNXM738590; biggM:CE5788), C41H67N15O9, charge 2, SMILES CC[C@@H](C)[C@@H]([NH3+])C(=O)N[C@@H](C)C(=O)N[C@H](CCCNC(N)=[NH2+])C(=O)N[C@@H](CCCNC(N)=[NH2+])C(=O)N[C@@H](CC1=CN=CN1)C(=O)N1CCC[C@@H]1C(=O)N[C@H](CC1=CC=C(O)C=C1)C(=O)[O-]
- L-phenylalanine (MNXM741664; chebi:58095), C9H11NO2, charge 0, SMILES [NH3+][C@@H](CC1=CC=CC=C1)C(=O)[O-]

The same reaction in each source database:
- BiGG RE2269C (RE2269): L-Leucine + L-Phenylalanine + Kinetensin 1-7 = 2 H2O H2O + Kinetensin; Ile-Ala-Arg-Arg-His-Pro-Tyr-Phe-Leu
- BiGG RE2269E (Chymase): L-Leucine + L-Phenylalanine + Kinetensin 1-7 = 2 H2O H2O + Kinetensin; Ile-Ala-Arg-Arg-His-Pro-Tyr-Phe-Leu
- VMH RE2269C: 2 Water + kinetensin => L-leucine + L-phenylalanine + kinetensin 1-7
- VMH RE2269E: 2 Water + kinetensin => L-leucine + L-phenylalanine + kinetensin 1-7
